Source: MiMeDB, the Microbial Metabolites Database

Reactions (main precursor => main product)
Sucrose => D-Glucose; enzyme: Maltodextrin glucosidase; found in 1 microbe, among them Escherichia coli; source PathBank
Maltotriose => D-Glucose; enzyme: Maltodextrin glucosidase; found in 1 microbe, among them Escherichia coli; source PathBank
Salicin 6-phosphate => β-D-glucose 1-phosphate; enzyme: 6-phospho-beta-glucosidase BglB; found in 1 microbe, among them Escherichia coli; source PathBank
N'-monoacetylchitobiose-6'-phosphate => Glucosamine; enzyme: 6-phospho-beta-glucosidase; found in 1 microbe, among them Escherichia coli; source PathBank
D-Fructose => Sucrose; enzyme: Glucosidase 2 subunit alpha; found in 1 microbe; source PathBank
alpha-D-Glucose => Glycogen; enzyme: Glucosidase 2 subunit alpha; found in 1 microbe; source PathBank
Dextrin => alpha-D-Glucose; enzyme: Glucosidase 2 subunit alpha; found in 1 microbe; source PathBank
D-Maltose => alpha-D-Glucose; enzyme: Glucosidase 2 subunit alpha; found in 1 microbe; source PathBank
alpha-D-Glucose => 1,3-beta-D-Glucan; enzyme: glucan 1,3-beta-glucosidase BGL2; found in 1 microbe; source PathBank

Reaction type: Carbohydrate hydrolysis